MNXR201683: reaction in the MetaNetX namespace

Reaction: UTP (MNXM1101474) + AH2 (MNXM1105763) + S-adenosyl-L-methionine (MNXM1363767) = 5'-deoxyadenosine (MNXM1103313) + 3'-deoxy-3',4'-didehydro-UTP (MNXM1119408) + A (MNXM35) + L-methionine (MNXM738804) + H2O (WATER)
Not balanced or not checked.
Compounds:
- UTP (MNXM1101474; chebi:46398), C9H11N2O15P3, charge -4, SMILES O=C1C=CN([C@@H]2O[C@H](COP(=O)([O-])OP(=O)([O-])OP(=O)([O-])[O-])[C@@H](O)[C@H]2O)C(=O)N1
- AH2 (MNXM1105763; chebi:17499), H4*, charge 0, SMILES [H][*]([H])([H])[H]
- S-adenosyl-L-methionine (MNXM1363767; chebi:59789), C15H23N6O5S, charge 1, SMILES C[S+](CC[C@H]([NH3+])C(=O)[O-])C[C@H]1O[C@@H](N2C=NC3=C2N=CN=C3N)[C@H](O)[C@@H]1O
- 5'-deoxyadenosine (MNXM1103313; chebi:17319), C10H13N5O3, charge 0, SMILES C[C@H]1O[C@@H](N2C=NC3=C2N=CN=C3N)[C@H](O)[C@@H]1O
- 3'-deoxy-3',4'-didehydro-UTP (MNXM1119408; chebi:191858), C9H9N2O14P3, charge -4, SMILES O=C1C=CN([C@@H]2OC(COP(=O)([O-])OP(=O)([O-])OP(=O)([O-])[O-])=C[C@H]2O)C(=O)N1
- A (MNXM35; chebi:13193), H4*, charge 0, SMILES [H][*]([H])([H])[H]
- L-methionine (MNXM738804; chebi:57844), C5H11NO2S, charge 0, SMILES CSCC[C@H]([NH3+])C(=O)[O-]
- H2O (WATER; mnx:WATER), H2O, charge 0, SMILES [H]O[H]

The same reaction in each source database:
- Rhea 72147: UTP + AH2 + S-adenosyl-L-methionine = 3'-deoxy-3',4'-didehydro-UTP + 5'-deoxyadenosine + L-methionine + A + H2O + H(+)
